Reaction: ITP (MNXM1103428) + acetate (MNXM26) = IDP (MNXM1104559) + acetyl phosphate (MNXM280)
Mass and charge balanced.
Compounds:
- ITP (MNXM1103428; chebi:61402), C10H11N4O14P3, charge -4, SMILES O=C1NC=NC2=C1N=CN2[C@@H]1O[C@H](COP(=O)([O-])OP(=O)([O-])OP(=O)([O-])[O-])[C@@H](O)[C@H]1O
- acetate (MNXM26; chebi:30089), C2H3O2, charge -1, SMILES CC(=O)[O-]
- IDP (MNXM1104559; chebi:58280), C10H11N4O11P2, charge -3, SMILES O=C1NC=NC2=C1N=CN2[C@@H]1O[C@H](COP(=O)([O-])OP(=O)([O-])[O-])[C@@H](O)[C@H]1O
- acetyl phosphate (MNXM280; chebi:22191), C2H3O5P, charge -2, SMILES CC(=O)OP(=O)([O-])[O-]

The same reaction in each source database:
- SABIO-RK: Acetate + ITP = IDP + Acetyl phosphate

Names: acetate kinase
EC numbers: 2.7.2.1 (acetate kinase)
Source identifiers: SABIO-RK 7318
MetaNetX MNXR133366
